Reaction: H2O + 5'-L-Valyl-gemcitabine <-> L-Valine + Gemcitabine (SABIO-RK)

Sus scrofa: carboxylesterase (EC 3.1.1.1), Q29550. Source: Nucleoside ester prodrug substrate specificity of liver carboxylesterase (PMID 16223870).
  H2O + 5'-L-Valyl-gemcitabine => Gemcitabine + L-Valine; tissue liver; pH 7.4, 37 °C; concentration(5'-L-Valyl-gemcitabine) 0.0002 to 0.0004 M, Vmax 2e-06 ± 0 mol s^-1 g^-1, kcat/Km(5'-L-Valyl-gemcitabine) 8.333 M^-1 s^-1, concentration(unknown compound) 0.00275 mg/ml, kcat 0.008333 ± 0.001667 s^-1, Km(5'-L-Valyl-gemcitabine) 0.00096 ± 0.00011 M